Trpm7 (MGI:MGI:1929996)
GO-CAM causal activity model. Organism: Mus musculus.

Annotated activities:
- Trpm7 has actin binding [PMID 16407977]
- Trpm7 has calcium channel activity [PMID 16407977]
- Trpm7 has kinase activity [PMID 16407977]
- Trpm7 acts causally upstream of or within protein autophosphorylation [PMID 16407977]
- Trpm7 acts causally upstream of or within calcium ion transport [PMID 16407977]
- Trpm7 acts causally upstream of or within protein phosphorylation [PMID 16407977]
- Trpm7 acts causally upstream of or within calcium-dependent cell-matrix adhesion [PMID 16407977]
- Trpm7 acts causally upstream of or within actomyosin structure organization [PMID 16407977]
- Trpm7 has myosin binding; input Myh9 [PMID 16407977]
Other statements:
- Trpm7 (located in plasma membrane) [PMID 16407977]
- Trpm7 (located in ruffle) [PMID 16407977]